Reaction: C100 Medium chain length phenyl Polyhydroxyalkanoate (MNXM1092035) + H2O (WATER) = Pre existent Polyhydroxyalkanoate granule (MNXM1092425) + 3 Hydroxy 10 phenyldecanoic acid (MNXM1092453)
Not balanced or not checked.

The same reaction in each source database:
- BiGG: H+ + Pre existent Polyhydroxyalkanoate granule + 3 Hydroxy 10 phenyldecanoic acid = H2O H2O + C100 Medium chain length phenyl Polyhydroxyalkanoate

Names: Poly 3 hydroxyalkanoate depolymerase Phenyl C100

Source identifiers: BiGG PHADPCP100
MetaNetX MNXR160597
